Text mining of the figure suggests these Homo sapiens genes: FECH, ABCB10, UROD, UROS, MAL, CPO, MLIP, HMBS

Caption: The chemical structures of ALA, its ester prodrug MAL, and the photosensitizer PpIX are shown beneath.
Paper: Daylight-PDT: everything under the sun. Dana Beiki, et al. Biochem Soc Trans. 2022 Apr 29;50(2):975-985. PMC9162453, F1
Pathway figure: Heme biosynthetic pathway
